Doxifluridine (JP19/INN)
KEGG drug D01309
Also called: Furtulon (TN)

Properties
- Formula: C9H11FN2O5
- Exact mass: 246.0652
- Mol weight: 246.19

Efficacy
- Antineoplastic, Antimetabolite

Targets
- TYMS

Pathways of the targets
- Pyrimidine metabolism (hsa00240)
- One carbon pool by folate (hsa00670)

Class
- Antineoplastic
- DG02018  Antimetabolite
- DG01958  Nucleic acid derivative, antineoplastic
- DG01935  Fluoropyrimidine antineoplastic

Classification
- Therapeutic category of drugs in Japan > 4  Agents affecting cellular function > 42  Antineoplastics > 422  Antimetabolites > 4223  Fluorouracils
- Drug groups > Antineoplastic > DG02018  Antimetabolite > DG01958  Nucleic acid derivative, antineoplastic > DG01935  Fluoropyrimidine antineoplastic
- Target-based classification of drugs > Enzymes > Transferases (EC2) > Methyltransferases > TYMS
- Drugs listed in the Japanese Pharmacopoeia > Chemicals
- Prodrugs [br08324.html]

Comment
- Active form of prodrug: Fluorouracil
- Same as: C12739
- Therapeutic category: 4223
- Product: D01309<JP>

Cross-references
- CAS: 3094-09-5
- PubChem: 7848372
- ChEBI: 31521
- LigandBox: D01309
- J-GLOBAL: J7.679A
